Cannabinoid Receptor Agonists
organism not stated, Comparative Toxicogenomics Database, MeSH D063386

Interactions in context:
- AM4113 inhibits the reaction [Cannabinoid Receptor Agonists results in increased activity of CNR1 protein] (PMID 26888056)
